OptFlux repository model iLB1027: Cardiolipin biosynthesis
Organism: an organism that the file does not name
7 reactions and 8 genes.
The model file names no subsystems; reactions are grouped by the subsystem or pathway that their identifiers have in BiGG, VMH, KEGG or MetaCyc, so a group may be only a fragment of its pathway.

reaction | equation | compartment | EC | gene rule | PMID
G3PAT160_m: glycerol-3-phosphate: acyl-CoA acyltransferase (16:0) | Glycerol 3-phosphate + Palmitoyl-CoA (C16:0) → 1-Hexadecanoyl-sn-glycerol-3-phosphate + CoA | mitochondrion | 2.3.1.15 | - | -
AGPATCOA_PALM_PALM_m: 1-hexadecanoyl-sn-glycerol-3-phosphate O-acyltransferase (16:0) | 1-Hexadecanoyl-sn-glycerol-3-phosphate + Palmitoyl-CoA (C16:0) → 1-hexadecanoyl-2-hexadecanoyl-sn-glycerol-3-phosphate + CoA | mitochondrion | - | G_306912 | -
CDPDAGS_PALM_PALM_m: CDP-diacylglycerol synthase (16:0/16:0) | CTP + 1-hexadecanoyl-2-hexadecanoyl-sn-glycerol-3-phosphate + H+ → CDP-1,2-diacyl-sn-glycerol(16:0/16:0) + Diphosphate | mitochondrion | - | G_Phatr_7678 | -
CLS_m: Cardiolipin synthase | CDP-1,2-diacyl-sn-glycerol(16:0/16:0) + Phosphatidylglycerol(16:0/16:0) → Cardiolipin (16:0/16:0/16:0/16:0) + CMP + H+ | mitochondrion | - | G_AEZ63317 | -
CLM_m: Cardiolipin maturation | Cardiolipin (16:0/16:0/16:0/16:0) + 4 H2O + 4 (9Z,12Z)-octadecadienoyl-CoA → Cardiolipin (18:2/18:2/18:2/18:2) + 4 Hexadecanoate (C16:0) + 4 CoA + 4 H+ | mitochondrion | - | (G_308882 and G_311887) and G_307969 | -
PGPS_PALM_PALM_m: Phosphatidylglycerol phosphate synthetase (16:0/16:0) mitochondria | CDP-1,2-diacyl-sn-glycerol(16:0/16:0) + Glycerol 3-phosphate → CMP + Phosphatidylglycerophosphate(16:0/16:0) + H+ | mitochondrion | - | G_310595 | -
PGPP_PALM_PALM_m: Phosphatidylglycerol phosphate phosphatase (16:0/16:0) mitochondria | H2O + Phosphatidylglycerophosphate(16:0/16:0) → Phosphate + Phosphatidylglycerol(16:0/16:0) | mitochondrion | - | G_308931 | -

Genes: G_308882, G_311887, G_307969, G_306912, G_AEZ63317, G_308931, G_Phatr_7678, G_310595